6'-Dehydro-6'-oxoparomamine
KEGG compound C17583
Also called: 6'-Dehydroparomamine; 6'-Oxoparomamine

Properties:
Formula: C12H23N3O7
Exact mass: 321.1536
Mol weight: 321.33

Reactions:
Paromamine + Oxygen <=> 6'-Dehydro-6'-oxoparomamine + Hydrogen peroxide (R08896, EC 1.1.3.43)
Neamine + 2-Oxoglutarate <=> 6'-Dehydro-6'-oxoparomamine + L-Glutamate (R08897, EC 2.6.1.93)

Pathways:
Neomycin, kanamycin and gentamicin biosynthesis (map00524)
Biosynthesis of secondary metabolites (map01110)

Cross-references:
PubChem: 96023928
ChEBI: 65008
